iAM_Pk459: Nucleotides
Organism: Plasmodium knowlesi strain H
4 reactions and 6 genes.
The model file names no subsystems; reactions are grouped by the subsystem or pathway that their identifiers have in BiGG, VMH, KEGG or MetaCyc, so a group may be only a fragment of its pathway.

- AMP + H2O + H+ => IMP + Ammonium in the cytosol. Adenosine monophosphate deaminase (EC 3.5.4.17, 3.5.4.6), encoded by PKNH_1271000.
- P1,P4-Bis(5'-adenosyl) tetraphosphate + H2O => AMP + ATP + 2 H+ in the cytosol. Ap4A hydrolase, asymmetrically (EC 3.6.1.61, 3.6.1.17), encoded by PKNH_1012300.
- H+ + NADPH + Oxidized thioredoxin => NADP+ + Reduced thioredoxin in the mitochondria. Thioredoxin reductase  NADPH (EC 1.8.1.9, 1.6.4.5), encoded by PKNH_1256200 and (PKNH_0721800 or PKNH_1338200).
- AMP + GTP <=> ADP + GDP in the mitochondria. Adentylate kinase  GTP (EC 2.7.4.10, 2.7.4.4), encoded by PKNH_0507200.